EN2 (engrailed homeobox 2)
Homo sapiens, CollecTRI2

Regulator class: DNA-binding transcription factor
Content: signed links from curated resources and from text mining of abstracts (ExTRI2); counts in brackets are statements of an increase or a decrease

Activated targets (23):
- FTO (FTO alpha-ketoglutarate dependent dioxygenase): ExTRI2; PMID 36239013
- TNC (tenascin C): ExTRI2; PMID 37987507
- SPARC (secreted protein acidic and cysteine rich): ExTRI2 (2 up, 0 down); PMID 32117645
- SYN1 (synapsin I): ExTRI2; PMID 25463523
- PCP2 (Purkinje cell protein 2): ExTRI2; PMID 30980901
- PAX2 (paired box 2): ExTRI2; PMID 21566742
- WNT7B (Wnt family member 7B): ExTRI2, GEREDB; PMID 9315908, 8575294
- MX2 (MX dynamin like GTPase 2): ExTRI2; PMID 30914795
- ELF1 (E74 like ETS transcription factor 1): ExTRI2; PMID 9056772
- BDNF (brain derived neurotrophic factor): ExTRI2 (2 up, 0 down); PMID 26987954
- PRKCA (protein kinase C alpha): ExTRI2; PMID 30980901
- PKD1L3 (polycystin 1 like 3, transient receptor potential channel interacting): ExTRI2; PMID 29953887
- PIK3R1 (phosphoinositide-3-kinase regulatory subunit 1): ExTRI2; PMID 25812440
- PVALB (parvalbumin): ExTRI2 (3 up, 0 down); PMID 32244845, 19186208
- FMR1 (fragile X messenger ribonucleoprotein 1): ExTRI2; PMID 26559723, 30593497
- TH (tyrosine hydroxylase): ExTRI2; PMID 26002543
- RHO (rhodopsin): ExTRI2; PMID 30980901
- NF2 (NF2, moesin-ezrin-radixin like (MERLIN) tumor suppressor): ExTRI2; PMID 20668201
- NTRK2 (neurotrophic receptor tyrosine kinase 2): ExTRI2; PMID 29964155
- SHH (sonic hedgehog signaling molecule): ExTRI2; PMID 24520327
- PRKCB (protein kinase C beta): ExTRI2; PMID 36239013
- EN1 (engrailed homeobox 1): ExTRI2; PMID 9315908, 7624797
- SST (somatostatin): ExTRI2 (3 up, 0 down); PMID 32244845, 19186208

Repressed targets (9):
- PTEN (phosphatase and tensin homolog): ExTRI2 (0 up, 2 down); PMID 25812440
- PPARGC1A (PPARG coactivator 1 alpha): ExTRI2; PMID 36239013
- JUN (Jun proto-oncogene, AP-1 transcription factor subunit): ExTRI2; PMID 19186208
- CTNNB1 (catenin beta 1): ExTRI2 (0 up, 2 down); PMID 29963129
- FGF8 (fibroblast growth factor 8): SIGNOR (0 up, 6 down); PMID 10026229
- FOS (Fos proto-oncogene, AP-1 transcription factor subunit): ExTRI2; PMID 19186208
- NF1 (neurofibromin 1): ExTRI2 (1 up, 1 down); PMID 25274808, 25463523
- IGF1 (insulin like growth factor 1): ExTRI2; PMID 25225635
- NPY (neuropeptide Y): ExTRI2; PMID 19186208

Targets with no sign in the literature, given a positive sign by the database's default rules (10):
- VIM (vimentin): ExTRI2; PMID 28943214
- CDH1 (cadherin 1): ExTRI2; PMID 28943214
- GRM5 (glutamate metabotropic receptor 5): ExTRI2; PMID 26559723
- CCL20 (C-C motif chemokine ligand 20): ExTRI2; PMID 32732864
- MTSS1 (MTSS I-BAR domain containing 1): ExTRI2; PMID 21651965
- GH1 (growth hormone 1): ExTRI2; PMID 25225635
- WNT3 (Wnt family member 3): ExTRI2; PMID 8026336
- SNCA (synuclein alpha): ExTRI2; PMID 12846972, 11312297
- AR (androgen receptor): ExTRI2; PMID 31500112
- GABRB3 (gamma-aminobutyric acid type A receptor subunit beta3): ExTRI2; PMID 32244845
